Increased, PPAR-alpha activation
Key event 1057, AOP-Wiki

Level of organisation: Molecular
Cell type: hepatocyte
Component: process peroxisome proliferator activated receptor signaling pathway (GO:0035357), object peroxisome proliferator-activated receptor alpha (PR:000013056), action decreased
Downstream events: Decreased, bile flow; Increased, cholestasis; Alteration, lipid metabolism

Part of:
- PPARalpha activation leading to pancreatic acinar tumors in the rat and mouse (AOP 166, as key event)